Transcription factor: ZBTB48 (zinc finger and BTB domain containing 48)
Species: Homo sapiens
Database: CollecTRI
Content: signed transcription factor to target gene interactions collected from curated and text-mined resources

Activated targets (1):
- CDKN2A (cyclin dependent kinase inhibitor 2A): ExTRI, NTNU curated; PMID 24382891
